Relations of Homo sapiens GNE in HumanCyc, through Pathway Commons
These relations were computed from reaction records, so a cited paper may support only one of the underlying steps.

GNE catalyses a step that follows the step catalysed by NPL; RENBP [PMID 10330343, 10431835, 11308027, 12499362]; SLC35A3; SLC35B4; SLC35D2 [PMID 10330343, 10431835, 15082721, 15607426]; UAP1 [PMID 7252518, 8025165, 9603950, 10330343, 10334995, 10431835 and 7 more].
GNE catalyses a step that precedes the step catalysed by NME1 [PMID 9924799, 10330343, 10431835]; NME2 [PMID 9924799, 10330343, 10431835]; NME2P1; NME3 [PMID 10330343, 10431835]; NME4 [PMID 9098850]; NME5; NME6 [PMID 10330343, 10431835]; NME7; RRM1 [PMID 10330343, 10431835, 14729598, 16376858]; RRM2 [PMID 10330343, 10431835, 14729598, 16376858]; RRM2B.
GNE controls consumption of N-acyl-D-mannosamine.
GNE controls production of UDP-N-acetyl-alpha-D-mannosamine(2-); aldehydo-N-acyl-D-mannosamine 6-phosphate.